IgG3 - Ig kappa immunoglobulin complex, constant regions
Organism: Homo sapiens
Complex Portal accession: CPX-6943
Also called: IgG antibody complex
Assembly: Heterotetramer

Membrane-bound or secreted glycoprotein produced by B lymphocytes. In the recognition phase of humoral immunity, the membrane-bound immunoglobulins serve as receptors which, upon binding of a specific antigen, trigger the clonal expansion and differentiation of B lymphocytes into immunoglobulin-secreting plasma cells. Secreted immunoglobulins (also known as antibodies) mediate the effector phase of humoral immunity, which results in the elimination of bound antigens. IgG occurs predominantly in secreted form and is responsible for longlasting humoral immunity.

Properties: Immunoglobulins consist of two heavy (H) and two light (L) chain subunits. All subunits both contain extracellular constant and variable domains; the variable domains are omitted from this entry as they are unique to each B cell. The antigen binding site is formed by three regions of sequence variability (the complementarity determining regions, or CDRs) of one heavy chain pairing with the three CDRs of its associated light chain. The variable domains are assembled by a process called V-(D)-J rearrangement and can then be subjected to somatic hypermutations which, after exposure to antigen and selection, allow affinity maturation for a particular antigen. Thus, each immunoglobulin has two antigen binding sites with remarkable affinity for a specific antigen.

Gene Ontology: adaptive immune response (GO:0002250); antigen binding (GO:0003823); immunoglobulin receptor binding (GO:0034987); IgG immunoglobulin complex (GO:0071735); B cell receptor signaling pathway (GO:0050853); extracellular space (GO:0005615)

Components:
1. IGKC (Immunoglobulin kappa constant, UniProt P01834), 2 copies
2. IGHG3 (Immunoglobulin heavy constant gamma 3, UniProt P01860), 2 copies

Reactome: R-HSA-182629
Evidence: biological system reconstruction evidence based on inference from background scientific knowledge used in manual assertion (ECO:0005547)
References: PMID 20176268